Pathway figure: Neural controlled tear secretion from lacrimal gland
Paper: A gatekeeper sympathetic control of lacrimal tear secretion and dry eye onset through the NA-Adra1a-Ucp2 pathway. Mingli Qu, et al. Nat Commun. 2025;16(NA). PMC12141490, F9
Automatic matches of the figure's words to Homo sapiens gene names (unchecked): LPO, NTS, ADRA1A, UCP2

Caption: Brain locus coeruleus (LC) and superior salivatory nucleus (SSN) represent the central noradrenergic and cholinergic neural nucleus projecting to lacrimal gland via the superior cervical ganglion (SCG) and pterygopalatine ganglion (PG). They release the noradrenaline (NA) and acetylcholine (ACh) that binds to the Adra1a and M3AChR receptors in the acinar and myoepithelial cells of lacrimal gland. The balanced orchestration of sympathetic nervous system (SNS) and parasympathetic nervous system (PSNS) precisely controls tear production and secretion from lacrimal gland. Dry eye stress causes SNS activation of lacrimal gland, which reduces tear production and secretion through the NA-Adra1a-UCPs signaling pathway. Corneal irritation and carbachol injection causes PSNS activation, which evokes reflex tear hypersecretion and can be reversed by SNS activation. Created in BioRender. Wang, Q. (2025) https://BioRender.com/229xwx3
